Pathway figure: Linear in silico activation pathway of CD8+ T cells
Paper: IL-2 sensitivity and exogenous IL-2 concentration gradient tune the productive contact duration of CD8+ T cell-APC: a multiscale modeling study. Xuefeng Gao, et al. BMC Syst Biol. 2016;10:77. PMC4989479, F6

Caption: Schematic diagram of the linear in silico activation pathway of CD8+ T cells. A naïve CD8+ T cell becomes pre-activated when it contacts an APC. The pre-activated T cell evolves to an activated cell when its IL-2•IL-2R complex exceeds a threshold. The activated T cell breaks contact with APC and enters cell cycle. At the end of an activated T cell’s division, the daughter cells can differentiate into effector phenotype if their T-bet level exceeds a threshold. Effector T cells keep proliferating leading to the population expansion. The apoptosis of activated and effector T cells involves the generation of cleaved Caspases (above a threshold), which are induced by Fas-FasL signaling
